MAPK13 (Homo sapiens): relations recorded in PhosphoSitePlus

MAPK13 changes the state of EEF2K [PMID 11500363, 12171600, 14709557, 15024086, 18337751, 25670349 and 1 more].
MAPK13 controls phosphorylation of CCND3 [PMID 15252116, 15326477, 16331257, 22115753, 22617229, 22885699 and 2 more]; EEF2K [PMID 11500363, 12171600, 14709557, 15024086, 18337751, 25670349 and 1 more]; GYS1 [PMID 14680475, 18691976, 19413330, 19690332, 21406692, 21712546 and 9 more]; HSF1 [PMID 8940068, 9535852, 12646186, 12665592, 12917326, 15302935 and 95 more]; ISL1 [PMID 33962568, 34329593]; KAT5 [PMID 21712546, 23685072, 23749302, 24719451, 25159151, 25544752 and 1 more]; MAPT [PMID 8318230, 8858002, 8930358, 9062903, 9199504, 9202310 and 155 more]; MEF2D [PMID 16356933, 16964243, 18212344, 18220336, 18452278, 18669648 and 43 more]; NLRP1 [PMID 36315050]; SQSTM1 [PMID 16083285, 16565220, 16964243, 17287340, 18212344, 18491316 and 60 more]; STMN1 [PMID 1737801, 7775478, 7925472, 8125092, 8144611, 8245003 and 116 more].
MAPK13 has its phosphorylation controlled by MAP2K3 [PMID 9790884, 10066767, 10201954, 11460167, 12217523, 12620219 and 23 more]; MAP2K6 [PMID 7693711, 8633070, 8663524, 9430721, 10066767, 10201954 and 28 more].
MAPK13 has its state changed by MAP2K3 [PMID 9790884, 10066767, 10201954, 11460167, 12217523, 12620219 and 23 more].